Organism: Homo sapiens
Source: HGNC, mainclass

Members (18):
IPO11, IPO13, IPO4, IPO5, IPO7, IPO8, IPO9, KPNA1, KPNA2, KPNA3, KPNA4, KPNA5, KPNA6, KPNA7, KPNB1, TNPO1, TNPO2, TNPO3

Category: Importins